Busulfan
Danio rerio, Comparative Toxicogenomics Database, MeSH D002066

Effects on cell and tissue processes:
- Busulfan results in decreased notochord morphogenesis, in Notochord (PMID 24136191)
